MNXR131061: peptidyl-dipeptidase A

Reaction: goralatide + H2O = Lysyl-proline + N-Acetyl-Ser-Asp
Not balanced or not checked.
Compounds:
- goralatide (MNXM1102124; chebi:190701), C20H32N5O9, charge -1, SMILES CC(=O)N[C@@H](CO)C(=O)N[C@@H](CC(=O)[O-])C(=O)N[C@@H](CCCC[NH3+])C(=O)N1CCC[C@H]1C(=O)[O-]
- H2O (WATER; mnx:WATER), H2O, charge 0, SMILES [H]O[H]
- Lysyl-proline (MNXM1371379; biggM:CE5869), C11H22N3O3, charge 1, SMILES [NH3+]CCCCC([NH3+])C(=O)N1CCCC1C(=O)[O-]
- N-Acetyl-Ser-Asp (MNXM168496; sabiorkM:27343)
EC numbers: 3.4.15.1 (peptidyl-dipeptidase A)

The same reaction in each source database:
- SABIO-RK 12082: H2O + N-Acetyl-Ser-Asp-Lys-Pro = Lys-Pro + N-Acetyl-Ser-Asp
